Cellular pathways modulated by statins in SARS-CoV-2 infection
Commentary: Statins, COVID-19, and coronary artery disease: killing two birds with one stone. Shiva Ganjali, et al. Metabolism. 2020 Dec;113:154375-154375. PMC7511211, F1

Potential cellular pathways modulated by statins in SARS-CoV-2 infection. Severe acute respiratory syndrome coronavirus 2 (SARS-CoV-2) interacts strongly with the human angiotensin-converting enzyme 2 (ACE2), allowing the virus to enter host cells, including endothelial and epithelial cells. Statins can upregulate the expression of ACE2 on the surface of endothelial and epithelial cells. Recognition of SARS-CoV-2 by Toll-like receptors (TLRs) on the surface of leukocytes activates the MYD88–NF-κB pathway and the innate immune response of the host, with the release of proinflammatory mediators. Statins can inhibit the MYD88–NF-κB proinflammatory pathway and the production of inflammatory cytokines. Statins can exert anti-thrombotic effects by reducing the expression of tissue factor on activated endothelial cells and decreasing the cytosolic phospholipase A2 (cPLA2)-induced thromboxane A2 (TXA2) synthesis by platelets. Statins could reduce cholesterol content in the plasma membrane of SARS-CoV-2 host cells, thereby destabilizing viral replication phases. Through all these mechanisms, statins might prove beneficial effects in COVID-19 patients.

Automatic matches of the figure's words to Homo sapiens gene names (unchecked): ACE2, MYD88, NFKB1, NFKB2, REL, RELA, RELB
